Organism: Drosophila melanogaster
Assembly: Heterotrimer

Components:
1. mago (Protein mago nashi, UniProt P49028), 1 copy
2. tsu (RNA-binding protein 8A, UniProt Q9V535), 1 copy
3. cdm (UniProt Q9VEC5), 1 copy

PDB structures: 2X1G
Evidence: physical interaction evidence used in manual assertion (ECO:0000353)
References: PMID 20122403

Complex: cdm-mago-Y14 complex
Complex Portal accession: CPX-3171
Also called: Importin13-mago nashi-RNA-binding protein 8A complex; Imp13-mgn-Y14 complex; cadmus-mago nashi-tsunagi complex; cdm-mago-tsu

A nuclear import complex that functions as a nuclear import receptor for the mago-Y14 (mago-tsu) complex (CPX-3100) for each round of messenger ribonucleoprotein (mRNP) complex incorporation and regulation. Complex formation occurs in the cytosol and requires the action of translating ribosomes on the mRNP and the ribosomally associated protein Pym (P82804, in complex CPX-3147). cdm (Imp13) binds to and releases Pym from the mago-Y14 complex. mago-Y14 shuttles between the nucleus, where it is loaded onto specific mRNAs, and the cytoplasm and functions in translational regulation.

Properties: cdm is an all alpha-helical protein consisting of 20 consecutive helical motifs (IPR016024) which pack into a toroid. When in complex with mago-Y14, cdm has a twisted ring-like conformation, with the edge of HEAT 20 approaching the side of HEAT 1. mago-Y14 binds at the inner surface of Imp13, shifted toward the side of the ring that features the inter-repeat loops. Imp13, thus, entwines mago-Y14 with many conserved interactions, explaining why purified Imp13 and mago-Y14 can interact even across species. MW = 147 kDa

Gene Ontology: nucleus (GO:0005634); nuclear import signal receptor activity (GO:0061608); import into nucleus (GO:0051170); NLS-dependent protein nuclear import complex (GO:0042564)